zinc finger protein ZFPM2
KEGG ortholog K17442
Symbol: ZFPM2, FOG2

Pathways:
  MicroRNAs in cancer (map05206)

Diseases:
  Tetralogy of Fallot (H00549)
  46,XY gonadal dysgenesis (H00607)
  Congenital diaphragmatic hernia (H01241)

Functional classification:
  KEGG Orthology (KO) > Brite Hierarchies > Protein families: genetic information processing > Transcription factors
  Transcription factors > Eukaryotic type > Zinc finger > Cys2HisCys zinc factors

Genes in model organisms:
  Homo sapiens (human): ZFPM2
  Mus musculus (house mouse): Zfpm2
  Rattus norvegicus (rat): Zfpm2
  Danio rerio (zebrafish): zfpm2b, zfpm2a

References:
  Holmes M et al. hFOG-2, a novel zinc finger protein, binds the co-repressor mCtBP2 and modulates GATA-mediated activation. J Biol Chem 274:23491-8 (1999) doi:10.1074/jbc.274.33.23491
